Candidate Homo sapiens genes, from OCR of the figure and alias matching: GC, RYR1, RYR2, S100A1, CTNNB1, S100A4, CCN3, S100A8, S100A9

Caption: Schematic representation of proposed intracellular effects of S100A1, S100A4, and S100A8/S100A9. (A) S100A1 expression is negatively controlled by transcription factors downstream of G-protein-coupled receptors and PKC. S100A1 regulates energy metabolism and Ca2+ efflux from Ca2+ stores, stimulates striated muscle contraction, and activates a membrane-bound form of guanylate cyclase (GC) in photoreceptors in relation to dark adaptation. (B) S100A4 is induced by a Wnt/APC/GSK3/β-catenin/TCF pathway and targets several intracellular factors including NMMHC IIA, tropomyosin and actin with ensuing stimulation of cell migration and metastasis. Phenothiazines blocks intracellular S100A4 interactions. (C) S100A8 reduces telomerase activity and ROS production under the negative control of S100A9. S100A9 promotes ROS production, reduces breast cancer cell growth and negatively regulates S100A8/S100A9 heterotetramer complex activities as shown.
Paper: Functions of S100 Proteins. R. Donato, et al. Curr Mol Med. ;13(1):24-57. PMC3707951, Fig. (3)
Pathway figure: Proposed intracellular effects of S100A1, S100A4, and S100A8/S100A9
